Inflammation in gastric cancer: Interplay of the COX‐2/prostaglandin E2 and Toll‐like receptor/MyD88 pathways.
Inflammation in gastric cancer: Interplay of the COX‐2/prostaglandin E2 and Toll‐like receptor/MyD88 pathways. Kanae Echizen, et al. Cancer Sci. 2016 Apr;107(4):391-397. PMC4832872, F3

Schematic drawing of the interplay of the COX‐2/prostaglandin E2 (PGE 2) and Toll‐like receptor (TLR)/MyD88 pathways in bone marrow‐derived cells (BMDCs) for generation of inflammatory microenvironment (left), and the role of TLR2/MyD88 and nuclear factor‐κB (NF‐κB) together with the NADPH oxidase 1 (NOX1)/reactive oxygen species (ROS) pathway in tumor cells for maintenance of stemness and promotion of tumorigenesis (right). CCL, chemokine (C‐C motif) ligand; CXCL, chemokine (CXC motif) ligand; Cxcr, CXC chemokine receptor; HMGB1, high mobility group box 1; IL, interleukin; ILC, innate lymphoid cell; MDSC, myeloid‐derived suppressor cell; Stat, signal transducer and activator of transcription; TNF‐α, tumor necrosis factor‐α.

Candidate Homo sapiens genes, from OCR of the figure and alias matching: HMGB1, TLR2, CD14, MYD88, PROM1, CD44, SOX2, NOXO1, NOX1, CCL3, STAT3
